3-[(2S,5R)-5-hydroxy-7-oxabicyclo[4.1.0]heptan-2-yl]-2-oxopropanoate (cpd32559) in ModelSEED biochemistry

formula C9H11O5, charge -1, mass 199.183; SMILES O=C([O-])C(=O)C[C@@H]1CC[C@@H](O)[C@@H]2O[C@H]12; InChIKey GDGJNVNXUIMBFT-LAHCRNKXSA-M

MetaCyc CPD-17536

Consumed in:
- L-Phenylalanine + 3-[(2S,5R)-5-hydroxy-7-oxabicyclo[4.1.0]heptan-2-yl]-2-oxopropanoate <=> Phenylpyruvate + (2S)-2-amino-3-[(1R,2S,5R,6S)-5-hydroxy-7-oxabicyclo[4.1.0]heptan-2-yl]propanoate (rxn42115)
- NAD-P-OR-NOP + 3-[(2S,5R)-5-hydroxy-7-oxabicyclo[4.1.0]heptan-2-yl]-2-oxopropanoate <=> H+ + NADH-P-OR-NOP + 3-[(2E,5R)-5-hydroxy-7-oxabicyclo[4.1.0]heptan-2-ylidene]-2-oxopropanoate (rxn44236, EC 1.3.1.aa)
- NAD-P-OR-NOP + 3-[(2S,5R)-5-hydroxy-7-oxabicyclo[4.1.0]heptan-2-yl]-2-oxopropanoate <=> H+ + NADH-P-OR-NOP + 3-[(2Z,5R)-5-hydroxy-7-oxabicyclo[4.1.0]heptan-2-ylidene]-2-oxopropanoate (rxn47174)